Targeting regulated cell death (RCD) with small-molecule compounds in triple-negative breast cancer: a revisited perspective from molecular mechanisms to targeted therapies
Targeting regulated cell death (RCD) with small-molecule compounds in triple-negative breast cancer: a revisited perspective from molecular mechanisms to targeted therapies. Minru Liao, et al. J Hematol Oncol. 2022;15:44. PMC9006445, F1

Core apoptotic signaling pathways in triple negative breast cancer (TNBC). In the extrinsic pathway, the interaction between death receptors and their ligands activates caspase 8, which then activates caspase 3, and eventually lead to apoptosis. Death receptors belong to tumor necrosis factor (TNF) receptors superfamily, which is essential for the transmission of intracellular and extracellular signals. The death receptors include FAS, TNFR1, DR4, and DR5. Death receptors bind to the corresponding proapoptotic ligand like FASL, TNF-α, and TNF-related apoptosis-inducing ligand (TRAIL), to trigger extrinsic apoptosis. In mitochondrial dependent apoptotic pathway, when DNA damage occurs, the pro-apoptotic proteins of the Bcl-2 family (such as Bax and Bak) will be upregulated and activated. Anti-apoptotic proteins (such as Bcl-2 and Bcl-xl) inhibits the action of Bax and Bak. A series of apoptogenic factors will be released into the cytosol, including cytochrome c, apaf-1, and procaspase 9, which forms a complex called apoptosome. This complex can activate caspase 9 followed by the transformation of pro-caspase 3 to caspase 3 and thus trigger apoptosis. When cells receive extracellular stimulation, they transmit the signal to inhibitor of kappa-B kinase (IKK), and inhibitor of IκB is separated from the trimer complex formed with NF-κB. The released NF-κB rapidly enters the nucleus and binds to specific sequences on deoxyribonucleic acid (DNA) to participate in physiological processes such as anti-apoptotic effects. Besides, apoptosis can also be induced by regulating the expression of p53 protein. Abbreviations: Apaf-1: Apoptotic protease activating factor 1; Bcl-2: B-cell lymphoma 2; Bcl-xl: B-cell lymphoma-extra large; DR4/5: Death receptor 4/5; FADD: Fas/fas associated via death domain; IκBα: Nuclear factor kappa-B inhibitor α; NF-κB: Nuclear factor kappa-B; RIP: Receptor-interacting protein; STAT3: Signal transducer and activator of transcription 3; TNF-α: Tumor necrosis factor-α; TNFR1: tumor necrosis factor receptor1; TRADD: TNFRSF1A associated via death domain; TRAF2: TNF receptor-associated factor 2; TRAIL: TNF-related apoptosis-inducing ligand

Possible Homo sapiens genes, matched automatically to the figure's text: TRADD, FADD, TRAF2, FAS, BAX, STAT3
Possible Mus musculus genes, matched automatically to the figure's text: Tradd, Fadd, Traf2, Rip, Fasl, Fas, Bax, Stat3
